Chorismate biosynthesis in Shigella dysenteriae

Class: Metabolic intermediate biosynthesis

Sub-pathway: chorismate from D-erythrose 4-phosphate and phosphoenolpyruvate
Step 3 of 7: 3-dehydroquinate dehydratase, gene aroD, UniProt O87007, EC 4.2.1.10
  3-dehydroquinate = 3-dehydroshikimate + H2O [RHEA:21096]
  Evidence for the pathway: by sequence model
Step 6 of 7: 3-phosphoshikimate 1-carboxyvinyltransferase, gene aroA, UniProt O87006, EC 2.5.1.19
  3-phosphoshikimate + phosphoenolpyruvate => 5-O-(1-carboxyvinyl)-3-phosphoshikimate + phosphate [RHEA:21256]
  Location: Cytoplasm
  Evidence for the pathway: by sequence model
